Pathway figure: The most recent proposed biosynthetic pathway for the biosynthesis of phosphinothricin
Paper: Biosynthesis of Phosphonic and Phosphinic Acid Natural Products. William W. Metcalf, et al. Annu Rev Biochem. ;78:65-94. PMC2729427, Figure 5

Caption: The most recent proposed biosynthetic pathway for the biosynthesis of phosphinothricin. Three highly unusual transformations are highlighted in blue, and the steps with similarities with glycolytic transformations are depicted in red. For comparison, the corresponding reactions in glycolysis are shown in the box.
